TPST1
Organism: Homo sapiens
Identifier: O60507
Protein name: Protein-tyrosine sulfotransferase 1

Regulation collected from pathway and interaction resources:
- AR (Androgen receptor) regulates transcription of TPST1 [HTRIdb; PMID 20610535]
- Binding partners, no direction known: SELPLG [HPRD, SPIKE; PMID 17558413, 16189514]

Intercellular roles and location: intracellular, transmembrane